Curated chemical-gene interactions, Comparative Toxicogenomics Database (part 3 of 3)
Organism: Rattus norvegicus

- [the compound affects glutathione metabolic process] which results in decreased abundance of Glutathione, in Kidney (PMID 21507616, 30596275)
- [the compound affects glutathione metabolic process] which results in decreased abundance of Glutathione, in Heart (PMID 30596275)
- the compound results in increased glutathione metabolic process, in Hippocampus (PMID 30551423)
- [the compound results in increased glutathione metabolic process] which results in decreased abundance of Glutathione, in Hippocampus (PMID 30551423)
- Plant Extracts inhibits the reaction [the compound results in increased glutathione metabolic process], in Hippocampus (PMID 30551423)
- Plant Extracts inhibits the reaction [[the compound results in increased glutathione metabolic process] which results in decreased abundance of Glutathione], in Hippocampus (PMID 30551423)
- Propolis inhibits the reaction [the compound affects glutathione metabolic process], in Kidney (PMID 21507616)
- Propolis inhibits the reaction [[the compound affects glutathione metabolic process] which results in decreased abundance of Glutathione], in Kidney (PMID 21507616)
- the compound results in decreased glutathione peroxidase activity, in Liver (PMID 28303633)
- the compound results in decreased glutathione peroxidase activity, in Brain (PMID 31362009)
- the compound results in decreased glutathione peroxidase activity, in Heart (PMID 30596275)
- the compound results in decreased glutathione peroxidase activity, in Kidney (PMID 30596275)
- the compound results in decreased glutathione transferase activity, in Liver (PMID 28303633)
- the compound results in decreased glutathione transferase activity, in Heart (PMID 30596275)
- the compound results in decreased glutathione transferase activity, in Kidney (PMID 30596275)
- the compound results in increased hydrogen peroxide biosynthetic process, in Liver (PMID 28303633)
- the compound results in increased hydrogen peroxide biosynthetic process, in Brain (PMID 31362009)
- Gallic Acid inhibits the reaction [the compound results in increased hydrogen peroxide biosynthetic process], in Brain (PMID 31362009)
- Luteolin inhibits the reaction [the compound results in increased hydrogen peroxide biosynthetic process], in Brain (PMID 31362009)
- the compound affects hydrogen peroxide metabolic process, in Heart (PMID 30596275)
- the compound affects hydrogen peroxide metabolic process, in Kidney (PMID 30596275)
- [the compound affects hydrogen peroxide metabolic process] which results in increased abundance of Hydrogen Peroxide, in Heart (PMID 30596275)
- [the compound affects hydrogen peroxide metabolic process] which results in increased abundance of Hydrogen Peroxide, in Kidney (PMID 30596275)
- the compound affects L-ascorbic acid metabolic process, in Cerebrum (PMID 23857379)
- the compound affects L-ascorbic acid metabolic process, in Cerebellum (PMID 23857379)
- [the compound affects L-ascorbic acid metabolic process] which results in decreased abundance of Ascorbic Acid, in Cerebrum (PMID 23857379)
- [the compound affects L-ascorbic acid metabolic process] which results in decreased abundance of Ascorbic Acid, in Cerebellum (PMID 23857379)
- the compound affects lipid catabolic process, in Heart (PMID 30596275)
- the compound affects lipid catabolic process, in Kidney (PMID 30596275)
- [the compound affects lipid catabolic process] which results in increased abundance of Malondialdehyde, in Heart (PMID 30596275)
- [the compound affects lipid catabolic process] which results in increased abundance of Malondialdehyde, in Kidney (PMID 30596275)
- the compound results in increased lipid catabolic process, in Liver (PMID 28303633)
- the compound results in increased lipid catabolic process, in Brain (PMID 31362009)
- [the compound results in increased lipid catabolic process] which results in increased abundance of Malondialdehyde, in Brain (PMID 31362009)
- Gallic Acid inhibits the reaction [[the compound results in increased lipid catabolic process] which results in increased abundance of Malondialdehyde], in Brain (PMID 31362009)
- Luteolin inhibits the reaction [[the compound results in increased lipid catabolic process] which results in increased abundance of Malondialdehyde], in Brain (PMID 31362009)
- the compound inhibits the reaction [[Flavin Mononucleotide co-treated with Sodium Chloride co-treated with Edetic Acid co-treated with ammonium ferrous sulfate co-treated with NADP metabolite co-treated with Enzymes and Coenzymes] results in increased lipid oxidation] (PMID 106178)
- the compound inhibits the reaction [[[Flavin Mononucleotide co-treated with Sodium Chloride co-treated with Edetic Acid co-treated with ammonium ferrous sulfate co-treated with NADP metabolite co-treated with Enzymes and Coenzymes] results in increased lipid oxidation] which results in increased abundance of Malondialdehyde] (PMID 106178)
- the compound results in increased lipid oxidation, in Liver (PMID 19819122)
- the compound results in increased lipid oxidation, in Cerebrum (PMID 23857379)
- the compound results in increased lipid oxidation, in Cerebellum (PMID 23857379)
- the compound results in increased lipid oxidation, in Kidney (PMID 21507616)
- the compound results in increased lipid oxidation, in Hippocampus (PMID 30551423)
- [the compound results in increased lipid oxidation] which results in increased abundance of Malondialdehyde, in Cerebrum (PMID 23857379)
- [the compound results in increased lipid oxidation] which results in increased abundance of Malondialdehyde, in Cerebellum (PMID 23857379)
- [the compound results in increased lipid oxidation] which results in increased abundance of Malondialdehyde, in Kidney (PMID 21507616)
- [the compound results in increased lipid oxidation] which results in increased abundance of Malondialdehyde, in Hippocampus (PMID 30551423)
- [the compound results in increased lipid oxidation] which results in increased abundance of Thiobarbituric Acid Reactive Substances, in Liver (PMID 19819122)
- Plant Extracts inhibits the reaction [the compound results in increased lipid oxidation], in Hippocampus (PMID 30551423)
- Plant Extracts inhibits the reaction [[the compound results in increased lipid oxidation] which results in increased abundance of Malondialdehyde], in Hippocampus (PMID 30551423)
- Propolis inhibits the reaction [the compound results in increased lipid oxidation], in Kidney (PMID 21507616)
- Propolis inhibits the reaction [[the compound results in increased lipid oxidation] which results in increased abundance of Malondialdehyde], in Kidney (PMID 21507616)
- the compound inhibits the reaction [Cephaloridine results in increased membrane lipid catabolic process], in Kidney Cortex (PMID 4012797)
- the compound results in decreased memory (PMID 31362009)
- Berberine inhibits the reaction [the compound results in increased negative regulation of cell population proliferation], in Embryo, Mammalian, Heart, Cell Line (PMID 38981847)
- the compound results in increased negative regulation of cell population proliferation, in Embryo, Mammalian, Heart, Cell Line (PMID 38981847)
- the compound results in increased negative regulation of superoxide dismutase activity, in Hippocampus (PMID 30551423)
- Plant Extracts inhibits the reaction [the compound results in increased negative regulation of superoxide dismutase activity], in Hippocampus (PMID 30551423)
- the compound inhibits the reaction [Oxygen deficiency results in decreased negative regulation of vascular permeability], in Lung (PMID 21296072)
- Acetylcysteine inhibits the reaction [the compound results in increased nitric oxide biosynthetic process], in PC12 Cells (PMID 23624824)
- the compound results in increased nitric oxide biosynthetic process, in PC12 Cells (PMID 23624824)
- the compound results in increased nitric oxide biosynthetic process, in Brain (PMID 31362009)
- Gallic Acid inhibits the reaction [the compound results in increased nitric oxide biosynthetic process], in Brain (PMID 31362009)
- Luteolin inhibits the reaction [the compound results in increased nitric oxide biosynthetic process], in Brain (PMID 31362009)
- MAPK14 mutant form inhibits the reaction [the compound results in increased nitric oxide biosynthetic process], in PC12 Cells (PMID 23624824)
- SB 203580 inhibits the reaction [the compound results in increased nitric oxide biosynthetic process], in PC12 Cells (PMID 23624824)
- sodium bisulfide inhibits the reaction [the compound results in increased nitric oxide biosynthetic process], in PC12 Cells (PMID 23624824)
- the compound results in increased norepinephrine metabolic process, in Brain (PMID 30551423)
- [the compound results in increased norepinephrine metabolic process] which results in decreased abundance of Norepinephrine, in Hippocampus (PMID 30551423)
- Plant Extracts inhibits the reaction [the compound results in increased norepinephrine metabolic process], in Brain (PMID 30551423)
- Plant Extracts inhibits the reaction [[the compound results in increased norepinephrine metabolic process] which results in decreased abundance of Norepinephrine], in Hippocampus (PMID 30551423)
- the compound promotes the reaction [[Dexamethasone co-treated with Ascorbic Acid co-treated with beta-glycerophosphoric acid] results in increased ossification], in Bone Marrow, Mesenchymal Stem Cells, Cells, Cultured (PMID 31472278)
- iodopravadoline inhibits the reaction [the compound promotes the reaction [[Dexamethasone co-treated with Ascorbic Acid co-treated with beta-glycerophosphoric acid] results in increased ossification]], in Bone Marrow, Mesenchymal Stem Cells, Cells, Cultured (PMID 31472278)
- the compound results in increased positive regulation of angiogenesis, in Bone Marrow, Mesenchymal Stem Cells, Cells, Cultured (PMID 26054564)
- Acetylcysteine inhibits the reaction [the compound results in increased positive regulation of apoptotic DNA fragmentation], in Retina, Pericytes, Cell Line (PMID 21804221)
- the compound results in increased positive regulation of apoptotic DNA fragmentation, in Retina, Pericytes, Cell Line (PMID 21804221)
- [astragaloside A co-treated with notoginsenoside R1 co-treated with ginsenoside Rb1 co-treated with ginsenoside Rg1] inhibits the reaction [the compound results in increased positive regulation of apoptotic process], in PC12 Cells (PMID 23073196)
- astragaloside A inhibits the reaction [the compound results in increased positive regulation of apoptotic process], in PC12 Cells (PMID 23073196)
- Berberine inhibits the reaction [the compound results in increased positive regulation of apoptotic process], in Embryo, Mammalian, Heart, Cell Line (PMID 38981847)
- the compound results in decreased positive regulation of apoptotic process, in Brain (PMID 23694759)
- the compound results in increased positive regulation of apoptotic process, in Myocytes, Cardiac, Cell Line (PMID 21519787, 22134701, 23000094)
- the compound results in increased positive regulation of apoptotic process, in Cerebral Cortex, Neurons, Cells, Cultured (PMID 21499890)
- the compound results in increased positive regulation of apoptotic process, in Neurons, Cell Line, Tumor (PMID 21925238)
- the compound results in increased positive regulation of apoptotic process, in PC12 Cells (PMID 23073196)
- the compound results in increased positive regulation of apoptotic process, in Embryo, Mammalian, Heart, Cell Line (PMID 38981847)
- GHRL protein modified form inhibits the reaction [the compound results in increased positive regulation of apoptotic process], in Myocytes, Cardiac, Cell Line (PMID 23000094)
- ginsenoside Rb1 inhibits the reaction [the compound results in increased positive regulation of apoptotic process], in PC12 Cells (PMID 23073196)
- ginsenoside Rg1 inhibits the reaction [the compound results in increased positive regulation of apoptotic process], in PC12 Cells (PMID 23073196)
- notoginsenoside R1 inhibits the reaction [the compound results in increased positive regulation of apoptotic process], in PC12 Cells (PMID 23073196)
- Protein Kinase Inhibitors inhibits the reaction [the compound results in increased positive regulation of apoptotic process], in Neurons, Cell Line, Tumor (PMID 21925238)
- R 59949 inhibits the reaction [rhodioloside inhibits the reaction [the compound results in increased positive regulation of apoptotic process]], in Cerebral Cortex, Neurons, Cells, Cultured (PMID 21499890)
- rhodioloside inhibits the reaction [the compound results in increased positive regulation of apoptotic process], in Cerebral Cortex, Neurons, Cells, Cultured (PMID 21499890)
- sodium bisulfide inhibits the reaction [the compound results in increased positive regulation of apoptotic process], in Myocytes, Cardiac, Cell Line (PMID 21519787, 22134701)
- tanespimycin inhibits the reaction [sodium bisulfide inhibits the reaction [the compound results in increased positive regulation of apoptotic process]], in Myocytes, Cardiac, Cell Line (PMID 21519787)
- tanespimycin promotes the reaction [the compound results in increased positive regulation of apoptotic process], in Myocytes, Cardiac, Cell Line (PMID 21519787)
- U 0126 inhibits the reaction [the compound results in increased positive regulation of apoptotic process], in Myocytes, Cardiac, Cell Line (PMID 22134701)
- the compound results in decreased positive regulation of ATP biosynthetic process, in Myocytes, Cardiac, Cell Line (PMID 21519787)
- sodium bisulfide inhibits the reaction [the compound results in decreased positive regulation of ATP biosynthetic process], in Myocytes, Cardiac, Cell Line (PMID 21519787)
- tanespimycin inhibits the reaction [sodium bisulfide inhibits the reaction [the compound results in decreased positive regulation of ATP-dependent activity]], in Myocytes, Cardiac, Cell Line (PMID 21519787)
- 3-methyladenine inhibits the reaction [GHRL protein modified form promotes the reaction [the compound results in increased positive regulation of autophagy]], in Myocytes, Cardiac, Cell Line (PMID 23000094)
- the compound results in increased positive regulation of autophagy, in Myocytes, Cardiac, Cell Line (PMID 23000094)
- dorsomorphin inhibits the reaction [GHRL protein modified form promotes the reaction [the compound results in increased positive regulation of autophagy]], in Myocytes, Cardiac, Cell Line (PMID 23000094)
- GHRL protein modified form promotes the reaction [the compound results in increased positive regulation of autophagy], in Myocytes, Cardiac, Cell Line (PMID 23000094)
- 3-methyladenine inhibits the reaction [GHRL protein modified form inhibits the reaction [the compound results in increased positive regulation of cell death]], in Myocytes, Cardiac, Cell Line (PMID 23000094)
- the compound inhibits the reaction [[Biological Products deficiency co-treated with Glucose deficiency] results in increased positive regulation of cell death], in Myocytes, Cardiac, Cell Line (PMID 22922826)
- the compound results in increased positive regulation of cell death, in Retinal Ganglion Cells, Cell Line, Transformed (PMID 22669716)
- tanespimycin inhibits the reaction [the compound inhibits the reaction [[Biological Products deficiency co-treated with Glucose deficiency] results in increased positive regulation of cell death]], in Myocytes, Cardiac, Cell Line (PMID 22922826)
- the compound results in decreased positive regulation of cell population proliferation, in Bone Marrow, Mesenchymal Stem Cells, Cells, Cultured (PMID 26054564)
- the compound results in increased positive regulation of DNA catabolic process, in Cerebrum (PMID 23857379)
- the compound results in increased positive regulation of DNA catabolic process, in Cerebellum (PMID 23857379)
- the compound results in decreased positive regulation of glutathione peroxidase activity, in Liver (PMID 19819122)
- the compound results in decreased positive regulation of glutathione peroxidase activity, in Cerebellum (PMID 23857379)
- the compound results in decreased positive regulation of glutathione peroxidase activity, in Kidney (PMID 21507616)
- Propolis inhibits the reaction [the compound results in decreased positive regulation of glutathione peroxidase activity], in Kidney (PMID 21507616)
- the compound results in increased positive regulation of hydrogen peroxide biosynthetic process, in Cerebrum (PMID 23857379)
- the compound results in increased positive regulation of hydrogen peroxide biosynthetic process, in Cerebellum (PMID 23857379)
- [astragaloside A co-treated with notoginsenoside R1 co-treated with ginsenoside Rb1 co-treated with ginsenoside Rg1] inhibits the reaction [the compound results in decreased positive regulation of mitochondrial membrane potential], in PC12 Cells (PMID 23073196)
- astragaloside A inhibits the reaction [the compound results in decreased positive regulation of mitochondrial membrane potential], in PC12 Cells (PMID 23073196)
- the compound inhibits the reaction [[Biological Products deficiency co-treated with Glucose deficiency] results in decreased positive regulation of mitochondrial membrane potential], in Myocytes, Cardiac, Cell Line (PMID 22922826)
- the compound results in decreased positive regulation of mitochondrial membrane potential, in Myocytes, Cardiac, Cell Line (PMID 21519787, 22134701)
- the compound results in decreased positive regulation of mitochondrial membrane potential, in PC12 Cells (PMID 23073196)
- ginsenoside Rb1 inhibits the reaction [the compound results in decreased positive regulation of mitochondrial membrane potential], in PC12 Cells (PMID 23073196)
- ginsenoside Rg1 inhibits the reaction [the compound results in decreased positive regulation of mitochondrial membrane potential], in PC12 Cells (PMID 23073196)
- notoginsenoside R1 inhibits the reaction [the compound results in decreased positive regulation of mitochondrial membrane potential], in PC12 Cells (PMID 23073196)
- sodium bisulfide inhibits the reaction [the compound results in decreased positive regulation of mitochondrial membrane potential], in Myocytes, Cardiac, Cell Line (PMID 21519787, 22134701)
- tanespimycin inhibits the reaction [the compound inhibits the reaction [[Biological Products deficiency co-treated with Glucose deficiency] results in decreased positive regulation of mitochondrial membrane potential]], in Myocytes, Cardiac, Cell Line (PMID 22922826)
- tanespimycin inhibits the reaction [sodium bisulfide inhibits the reaction [the compound results in decreased positive regulation of mitochondrial membrane potential]], in Myocytes, Cardiac, Cell Line (PMID 21519787)
- U 0126 inhibits the reaction [the compound results in decreased positive regulation of mitochondrial membrane potential], in Myocytes, Cardiac, Cell Line (PMID 22134701)
- the compound results in increased positive regulation of necrotic cell death, in Myocytes, Cardiac, Cell Line (PMID 23000094)
- dorsomorphin inhibits the reaction [GHRL protein modified form inhibits the reaction [the compound results in increased positive regulation of necrotic cell death]], in Myocytes, Cardiac, Cell Line (PMID 23000094)
- GHRL protein modified form inhibits the reaction [the compound results in increased positive regulation of necrotic cell death], in Myocytes, Cardiac, Cell Line (PMID 23000094)
- the compound inhibits the reaction [Oxygen deficiency results in increased positive regulation of NF-kappaB transcription factor activity], in Lung (PMID 21296072)
- the compound results in decreased positive regulation of ossification, in Skull (PMID 26054564)
- the compound results in decreased positive regulation of P-type sodium:potassium-exchanging transporter activity, in Cerebrum (PMID 23857379)
- the compound results in decreased positive regulation of P-type sodium:potassium-exchanging transporter activity, in Cerebellum (PMID 23857379)
- Acetylcysteine inhibits the reaction [the compound results in increased positive regulation of reactive oxygen species biosynthetic process], in Retina, Pericytes, Cell Line (PMID 21804221)
- [astragaloside A co-treated with notoginsenoside R1 co-treated with ginsenoside Rb1 co-treated with ginsenoside Rg1] inhibits the reaction [the compound results in increased positive regulation of reactive oxygen species biosynthetic process], in PC12 Cells (PMID 23073196)
- astragaloside A inhibits the reaction [the compound results in increased positive regulation of reactive oxygen species biosynthetic process], in PC12 Cells (PMID 23073196)
- the compound inhibits the reaction [[Biological Products deficiency co-treated with Glucose deficiency] results in increased positive regulation of reactive oxygen species biosynthetic process], in Myocytes, Cardiac, Cell Line (PMID 22922826)
- the compound results in increased positive regulation of reactive oxygen species biosynthetic process, in Myocytes, Cardiac, Cell Line (PMID 21519787, 22134701, 23000094)
- the compound results in increased positive regulation of reactive oxygen species biosynthetic process, in Cerebral Cortex, Neurons, Cells, Cultured (PMID 21499890)
- the compound results in increased positive regulation of reactive oxygen species biosynthetic process, in Retina, Pericytes, Cell Line (PMID 21804221)
- the compound results in increased positive regulation of reactive oxygen species biosynthetic process, in PC12 Cells (PMID 23073196)
- GHRL protein modified form inhibits the reaction [the compound results in increased positive regulation of reactive oxygen species biosynthetic process], in Myocytes, Cardiac, Cell Line (PMID 23000094)
- ginsenoside Rb1 inhibits the reaction [the compound results in increased positive regulation of reactive oxygen species biosynthetic process], in PC12 Cells (PMID 23073196)
- ginsenoside Rg1 inhibits the reaction [the compound results in increased positive regulation of reactive oxygen species biosynthetic process], in PC12 Cells (PMID 23073196)
- notoginsenoside R1 inhibits the reaction [the compound results in increased positive regulation of reactive oxygen species biosynthetic process], in PC12 Cells (PMID 23073196)
- R 59949 inhibits the reaction [rhodioloside inhibits the reaction [the compound results in increased positive regulation of reactive oxygen species biosynthetic process]], in Cerebral Cortex, Neurons, Cells, Cultured (PMID 21499890)
- rhodioloside inhibits the reaction [the compound results in increased positive regulation of reactive oxygen species biosynthetic process], in Cerebral Cortex, Neurons, Cells, Cultured (PMID 21499890)
- sodium bisulfide inhibits the reaction [the compound results in increased positive regulation of reactive oxygen species biosynthetic process], in Myocytes, Cardiac, Cell Line (PMID 21519787, 22134701)
- tanespimycin inhibits the reaction [the compound inhibits the reaction [[Biological Products deficiency co-treated with Glucose deficiency] results in increased positive regulation of reactive oxygen species biosynthetic process]], in Myocytes, Cardiac, Cell Line (PMID 22922826)
- tanespimycin inhibits the reaction [sodium bisulfide inhibits the reaction [the compound results in increased positive regulation of reactive oxygen species biosynthetic process]], in Myocytes, Cardiac, Cell Line (PMID 21519787)
- U 0126 inhibits the reaction [the compound results in increased positive regulation of reactive oxygen species biosynthetic process], in Myocytes, Cardiac, Cell Line (PMID 22134701)
- the compound results in decreased positive regulation of superoxide dismutase activity, in Liver (PMID 19819122)
- the compound results in decreased positive regulation of superoxide dismutase activity, in Cerebellum (PMID 23857379)
- the compound results in decreased positive regulation of superoxide dismutase activity, in Cerebrum (PMID 23857379)
- the compound results in decreased positive regulation of superoxide dismutase activity, in Kidney (PMID 21507616)
- the compound results in decreased positive regulation of superoxide dismutase activity, in Myocytes, Cardiac, Cell Line (PMID 21519787)
- Propolis inhibits the reaction [the compound results in decreased positive regulation of superoxide dismutase activity], in Kidney (PMID 21507616)
- sodium bisulfide inhibits the reaction [the compound results in decreased positive regulation of superoxide dismutase activity], in Myocytes, Cardiac, Cell Line (PMID 21519787)
- the compound results in increased protein oxidation, in Cerebrum (PMID 23857379)
- the compound results in increased protein oxidation, in Cerebellum (PMID 23857379)
- the compound results in increased protein oxidation, in Heart (PMID 30596275)
- the compound results in increased protein oxidation, in Kidney (PMID 30596275)
- Acetylcysteine inhibits the reaction [the compound results in increased reactive oxygen species metabolic process], in PC12 Cells (PMID 25428606)
- the compound results in increased reactive oxygen species metabolic process, in PC12 Cells (PMID 25428606)
- the compound results in increased reactive oxygen species metabolic process, in Embryonic Structures, Neurons, Cells, Cultured (PMID 24243084)
- fisetin inhibits the reaction [the compound results in increased reactive oxygen species metabolic process], in PC12 Cells (PMID 25428606)
- HCRT protein inhibits the reaction [the compound results in increased reactive oxygen species metabolic process], in Embryonic Structures, Neurons, Cells, Cultured (PMID 24243084)
- the compound affects regulation of heart rate, in Heart (PMID 30596275)
- the compound affects regulation of mitochondrial membrane potential, in PC12 Cells (PMID 22895544, 23624824)
- the compound affects regulation of mitochondrial membrane potential, in Myocytes, Cardiac, Cell Line (PMID 29155206)
- dihydrokainic acid inhibits the reaction [sodium bisulfide inhibits the reaction [the compound affects regulation of mitochondrial membrane potential]], in PC12 Cells (PMID 22895544)
- monorden promotes the reaction [the compound affects regulation of mitochondrial membrane potential], in Myocytes, Cardiac, Cell Line (PMID 29155206)
- sodium bisulfide inhibits the reaction [the compound affects regulation of mitochondrial membrane potential], in PC12 Cells (PMID 22895544)
- the compound results in increased release of cytochrome c from mitochondria, in Myocytes, Cardiac, Cell Line (PMID 29155206)
- monorden inhibits the reaction [the compound results in increased release of cytochrome c from mitochondria], in Myocytes, Cardiac, Cell Line (PMID 29155206)
- the compound results in decreased response to hypoxia, in Lung (PMID 21296072)
- the compound results in increased serotonin metabolic process, in Brain (PMID 30551423)
- [the compound results in increased serotonin metabolic process] which results in decreased abundance of Serotonin, in Hippocampus (PMID 30551423)
- Plant Extracts inhibits the reaction [the compound results in increased serotonin metabolic process], in Brain (PMID 30551423)
- Plant Extracts inhibits the reaction [[the compound results in increased serotonin metabolic process] which results in decreased abundance of Serotonin], in Hippocampus (PMID 30551423)
- the compound results in increased superoxide anion generation, in Myocytes, Cardiac, Cell Line, Mitochondria (PMID 29155206)
- [monorden co-treated with the compound] results in increased superoxide anion generation, in Myocytes, Cardiac, Cell Line, Mitochondria (PMID 29155206)
- the compound results in decreased superoxide dismutase activity, in Liver (PMID 28303633)
- the compound results in decreased superoxide dismutase activity, in Brain (PMID 31362009)
- Luteolin inhibits the reaction [the compound results in decreased superoxide dismutase activity], in Brain (PMID 31362009)

Compound: cobaltous chloride (MeSH C018021)
